Organism: Homo sapiens
Source: miRTarBase
Content: experimentally tested microRNA to target interactions; genes are those of the organism named

Repressed targets with strong evidence (3):
- BMP10 (bone morphogenetic protein 10): Luciferase reporter assay, Western blotting, qRT-PCR; PMID 31713441
- RB1 (RB transcriptional corepressor 1): Luciferase reporter assay, Western blotting, Microarray, Immunohistochemistry (IHC), qRT-PCR, Immunocytochemistry (ICC), ELISA; PMID 32591511
- NANOG (Nanog homeobox): Luciferase reporter assay; PMID 23344176

Weak evidence from CLASH, PMID 23622248 (1):
- HOOK3 (hook microtubule tethering protein 3)

Weak evidence from HITS-CLIP, PMID 19536157 (1):
CFHR3

Weak evidence from HITS-CLIP, PMID 23824327 (2):
- WDR13 (WD repeat domain 13)
- PRR11 (proline rich 11)

Weak evidence from HITS-CLIP, PMID 27418678 (1):
ZNF426

Weak evidence from PAR-CLIP, PMID 23446348 (1):
CTC1

Weak evidence from PAR-CLIP, PMID 23592263 (1):
- VMP1 (vacuole membrane protein 1)

Weak evidence from PAR-CLIP, PMID 26701625 (2):
MARK2, ARHGDIA

microRNA: hsa-miR-181a-3p
